MNXR200752: reaction in the MetaNetX namespace

Reaction: 3-O-[beta-D-Xyl-(1->4)-Rib-ol-P-Rib-ol-P-3-beta-D-GalNAc-(1->3)-beta-D-GlcNAc-(1->4)-(O-6-P-alpha-D-Man)]-Thr-[protein] + UDP-alpha-D-glucuronate = UDP + 3-O-[beta-D-GlcA-(1->3)-beta-D-Xyl-(1->4)-Rib-ol-P-Rib-ol-P-3-beta-D-GalNAc-(1->3)-beta-D-GlcNAc-(1->4)-(O-6-P-alpha-D-Man)]-Thr-[protein]
Not balanced or not checked.
Compounds:
- 3-O-[beta-D-Xyl-(1->4)-Rib-ol-P-Rib-ol-P-3-beta-D-GalNAc-(1->3)-beta-D-GlcNAc-(1->4)-(O-6-P-alpha-D-Man)]-Thr-[protein] (MNXM1091022; rheaG:15023)
- UDP-alpha-D-glucuronate (MNXM1104890; chebi:58052), C15H19N2O18P2, charge -3, SMILES O=C1C=CN([C@@H]2O[C@H](COP(=O)([O-])OP(=O)([O-])O[C@H]3O[C@H](C(=O)[O-])[C@@H](O)[C@H](O)[C@H]3O)[C@@H](O)[C@H]2O)C(=O)N1
- UDP (MNXM1102128; chebi:58223), C9H11N2O12P2, charge -3, SMILES O=C1C=CN([C@@H]2O[C@H](COP(=O)([O-])OP(=O)([O-])[O-])[C@@H](O)[C@H]2O)C(=O)N1
- 3-O-[beta-D-GlcA-(1->3)-beta-D-Xyl-(1->4)-Rib-ol-P-Rib-ol-P-3-beta-D-GalNAc-(1->3)-beta-D-GlcNAc-(1->4)-(O-6-P-alpha-D-Man)]-Thr-[protein] (MNXM1563273; rheaG:17482)

The same reaction in each source database:
- Rhea 46860: 3-O-[beta-D-Xyl-(1->4)-Rib-ol-P-Rib-ol-P-3-beta-D-GalNAc-(1->3)-beta-D-GlcNAc-(1->4)-(O-6-P-alpha-D-Man)]-Thr-[protein] + UDP-alpha-D-glucuronate = 3-O-[beta-D-GlcA-(1->3)-beta-D-Xyl-(1->4)-Rib-ol-P-Rib-ol-P-3-beta-D-GalNAc-(1->3)-beta-D-GlcNAc-(1->4)-(O-6-P-alpha-D-Man)]-Thr-[protein] + UDP + H(+)
